Organism: Homo sapiens

Regulation collected from pathway and interaction resources:
1. Binding partners, no direction known: CCDC85B [HPRD, SPIKE; PMID 16189514]; IFIT3 [HPRD, IntAct, SPIKE; PMID 16189514, 25416956, 17145710]; IFT20 [HINT, IntAct; PMID 33961781, 25416956]

Intercellular roles and location: intracellular

Target: DEUP1
Identifier: Q05D60
Protein name: Deuterosome assembly protein 1